MYBL1 (Homo sapiens): relations recorded in PhosphoSitePlus

MYBL1 has its phosphorylation controlled by CSNK2A1 [PMID 11522824, 21712546, 25159151].